C6a-C8y:O6a+*-*+N4x:C2c+O6a-C8y+O5x; N1a-N4x:*-C8y:C5a-C8y
KEGG reaction class RC03558 (atom-type changes at the reaction centre, the different atoms and the matched atoms)

[Substrate-product pairs]
* Thymine / Methylureidoacrylate

[Reactions]
* Thymine + Reduced FMN + Oxygen + NADH <=> Methylureidoacrylate + H2O + FMN + NAD+ + H+ (R12546)
* Thymine + FMN-N5-peroxide <=> Methylureidoacrylate + FMN-N5-oxide (R12547)
